CCG 1423
Homo sapiens, Comparative Toxicogenomics Database, MeSH C523455

CCG 1423 affects the localization of protein:
- MRTFA, SLC2A4 (PMID 21393865)

CCG 1423 results in increased activity of protein:
- CASP3 (PMID 17699722)

Interactions in context:
- CCG 1423 inhibits the reaction [Palmitic Acid affects the localization of MRTFA protein] (PMID 21393865)

Effects on cell and tissue processes:
- CCG 1423 results in increased cell migration, in Prostate, Cell Line, Tumor (PMID 17699722)
- CCG 1423 inhibits the reaction [lysophosphatidic acid results in increased cell population proliferation], in Prostate, Cell Line, Tumor (PMID 17699722)
- CCG 1423 inhibits the reaction [lysophosphatidic acid results in increased cell population proliferation], in Skin, Cell Line, Tumor (PMID 17699722)
- CCG 1423 inhibits the reaction [lysophosphatidic acid results in increased DNA biosynthetic process], in Prostate, Cell Line, Tumor (PMID 17699722)
